MNXR185598: arsenate reductase (azurin)

Reaction: arsenate [side 1] + 2 Reduced-Azurins [side 2] = 2 Oxidized-Azurins [side 2] + arsenite [side 1] + H2O [side 1]
Not balanced or not checked. Transport between compartments.
Compounds:
- arsenate (MNXM1137656; chebi:48597), HAsO4, charge -2, SMILES [H]O[As](=O)([O-])[O-]
- Reduced-Azurins (MNXM734755; seedM:cpd28065)
- Oxidized-Azurins (MNXM731171; seedM:cpd27741)
- arsenite (MNXM739272; chebi:29242), H2AsO3, charge -1, SMILES [H]O[As]([O-])O[H]
- H2O (WATER; mnx:WATER), H2O, charge 0, SMILES [H]O[H]
EC numbers: 1.20.9.1 (arsenate reductase (azurin))

The same reaction in each source database:
- ModelSEED rxn44214: 3 H+ [outside] + Arsenate [outside] + 2 Reduced-Azurins [inside] = H2O [outside] + Arsenite [outside] + 2 Oxidized-Azurins [inside]
